# 3alpha,11beta-Dihydroxy-5alpha-androstane-17-one
KEGG compound C14606
Also called: 11beta-Hydroxyandrosterone

[Properties]
- Formula: C19H30O3
- Exact mass: 306.2195
- Mol weight: 306.4397

[Classification]
- Lipids > ST  Sterol lipids > ST02 Steroids > ST0202 C19 steroids (androgens) and derivatives

[Cross-references]
- CAS: 57-61-4
- PubChem: 17395606
- ChEBI: 34350
- LIPIDMAPS: LMST02020086
- NIKKAJI: J8.599E
